microRNA: hsa-miR-5571-5p
Species: Homo sapiens
Database: miRTarBase
Content: experimentally tested microRNA to target interactions; genes are those of the organism named

Weak evidence from HITS-CLIP, PMID 19536157 (13):
AP5M1 BTBD19 DSTYK FAM216A KPNA5 MIPOL1 NLRP10 PPM1K SERINC1 SETBP1 TRABD2A TRMT13 ZNF486

Weak evidence from HITS-CLIP, PMID 23313552 (8):
- LYRM7 (LYR motif containing 7)
- WFDC6 (WAP four-disulfide core domain 6)
- TMED10 (transmembrane p24 trafficking protein 10)
- ZNF578 (zinc finger protein 578)
- HASPIN (histone H3 associated protein kinase)
- ZNF544 (zinc finger protein 544)
- L1CAM (L1 cell adhesion molecule)
- ATP1B3 (ATPase Na+/K+ transporting subunit beta 3)

Weak evidence from HITS-CLIP, PMID 23824327 (88):
- ABHD2 (abhydrolase domain containing 2, acylglycerol lipase)
- ACBD7 (acyl-CoA binding domain containing 7)
- ACO1 (aconitase 1)
- ACSM2A (acyl-CoA synthetase medium chain family member 2A)
- ADK (adenosine kinase)
- ALDH7A1 (aldehyde dehydrogenase 7 family member A1)
- ALDOA (aldolase, fructose-bisphosphate A)
- ANTXR2 (ANTXR cell adhesion molecule 2)
- AP3M1 (adaptor related protein complex 3 subunit mu 1)
- AS3MT (arsenite methyltransferase)
- ASB16 (ankyrin repeat and SOCS box containing 16)
- BCL2L2-PABPN1 (BCL2L2-PABPN1 readthrough)
- C3orf62 (chromosome 3 open reading frame 62)
- CAMK2G (calcium/calmodulin dependent protein kinase II gamma)
- CAPN6 (calpain 6)
- CAV2 (caveolin 2)
- CAVIN4 (caveolae associated protein 4)
- CD68 (CD68 molecule)
- CENPBD1P (CENPB DNA-binding domain containing 1, pseudogene)
- CEP135 (centrosomal protein 135)
- DDHD1 (DDHD domain containing 1)
- DSN1 (DSN1 component of MIS12 kinetochore complex)
- DTWD2 (DTW motif tRNA-uridine aminocarboxypropyltransferase 2)
- ELOC (elongin C)
- FAM227A (family with sequence similarity 227 member A)
- FBXO47 (F-box protein 47)
- FKBP14 (FKBP prolyl isomerase 14)
- FOSL2 (FOS like 2, AP-1 transcription factor subunit)
- FOXR2 (forkhead box R2)
- GJD3 (gap junction protein delta 3)
- GK5 (glycerol kinase 5)
- HINFP (histone H4 transcription factor)
- HNRNPK (heterogeneous nuclear ribonucleoprotein K)
- HPSE (heparanase)
- IL17RA (interleukin 17 receptor A)
- KCNK2 (potassium two pore domain channel subfamily K member 2)
- KDM7A (lysine demethylase 7A)
- KIAA1614 (KIAA1614)
- KLF8 (KLF transcription factor 8)
- LRP10 (LDL receptor related protein 10)
- METTL14 (methyltransferase 14, N6-adenosine-methyltransferase non-catalytic subunit)
- MEX3A (mex-3 RNA binding family member A)
- MSANTD3 (Myb/SANT DNA binding domain containing 3)
- MYOCD (myocardin)
- NARS1 (asparaginyl-tRNA synthetase 1)
- NME6 (NME/NM23 nucleoside diphosphate kinase 6)
- NPR1 (natriuretic peptide receptor 1)
- NT5C2 (5'-nucleotidase, cytosolic II)
- OGFOD1 (2-oxoglutarate and iron dependent oxygenase domain containing 1)
- PABPN1 (poly(A) binding protein nuclear 1)
- PARG (poly(ADP-ribose) glycohydrolase)
- PCDHA6 (protocadherin alpha 6)
- PDCD4 (programmed cell death 4)
- PGBD4 (piggyBac transposable element derived 4)
- PHLDA3 (pleckstrin homology like domain family A member 3)
- PLA2G7 (phospholipase A2 group VII)
- PLEKHM3 (pleckstrin homology domain containing M3)
- POC1A (POC1 centriolar protein A)
- PRRG4 (proline rich and Gla domain 4)
- PRSS21 (serine protease 21)
- PSMB5 (proteasome 20S subunit beta 5)
- RABIF (RAB interacting factor)
- RBM3 (RNA binding motif protein 3)
- RNF128 (ring finger protein 128)
- RPL37 (ribosomal protein L37)
- RSL1D1 (ribosomal L1 domain containing 1)
- SEC23IP (SEC23 interacting protein)
- SH3PXD2A (SH3 and PX domains 2A)
- SIGLEC9 (sialic acid binding Ig like lectin 9)
- SKAP2 (src kinase associated phosphoprotein 2)
- SLC16A9 (solute carrier family 16 member 9)
- SLC25A37 (solute carrier family 25 member 37)
- SLC7A11 (solute carrier family 7 member 11)
- SMIM15 (small integral membrane protein 15)
- SNRPD1 (small nuclear ribonucleoprotein D1 polypeptide)
- SOX4 (SRY-box transcription factor 4)
- SYAP1 (synapse associated protein 1)
- TCEANC2 (transcription elongation factor A N-terminal and central domain containing 2)
- TET1 (tet methylcytosine dioxygenase 1)
- TGOLN2 (trans-golgi network protein 2)
- TOP3A (DNA topoisomerase III alpha)
- TYW3 (tRNA-yW synthesizing protein 3 homolog)
- ZDHHC21 (zDHHC palmitoyltransferase 21)
- ZDHHC24 (zDHHC palmitoyltransferase 24)
- ZNF329 (zinc finger protein 329)
- ZNF716 (zinc finger protein 716)
- ZNF844 (zinc finger protein 844)
- ZNF99 (zinc finger protein 99)

Weak evidence from HITS-CLIP, PMID 24906430 (1):
ZNF790

Weak evidence from HITS-CLIP, PMID 27418678 (3):
LCAT, REEP1, GNPTAB

Weak evidence from PAR-CLIP, HITS-CLIP, PMID 21572407 (2):
- KDELR1 (KDEL endoplasmic reticulum protein retention receptor 1)
- PHKA1 (phosphorylase kinase regulatory subunit alpha 1)

Weak evidence from PAR-CLIP, PMID 20371350 (14):
ACVR2B, AFF1, GNA13, IGFBP5, SDE2, ZCCHC14, ZCCHC3, ZFP1, ZNF195, ZNF286B, ZNF415, ZNF468, ZNF487, ZNF525

Weak evidence from PAR-CLIP, PMID 21572407 (11):
AKAP10, APIP, ARK2N, DR1, FAM217B, FUT4, FYTTD1, MLEC, TFAP2C, TMEM117, ZNF805

Weak evidence from PAR-CLIP, PMID 22012620 (5):
LRP6, COL19A1, DDX3X, KLHL15, ZNF675

Weak evidence from PAR-CLIP, PMID 22100165 (8):
AGK, ASTN2, CDH7, CFHR3, CLOCK, ESD, NFATC2, ZFP3

Weak evidence from PAR-CLIP, PMID 22291592 (2):
- EIF3H (eukaryotic translation initiation factor 3 subunit H)
- ZNF169 (zinc finger protein 169)

Weak evidence from PAR-CLIP, PMID 23446348 (19):
A1CF, ACTN4, AKAP11, ARL5B, DCTN6, DSTN, HSF5, LSM14A, MED28, MRGBP, OTUD4, PANK3, SENP1, SMARCE1, VAPB, ZFP69B, ZNF394, ZNF616, ZNF850

Weak evidence from PAR-CLIP, PMID 23592263 (12):
ZKSCAN1, CES2, SPATA6, CERS2, NAA25, CTNS, SGK1, UQCR11, GPAM, SLC26A2, SLC30A1, HNRNPF

Weak evidence from PAR-CLIP, PMID 23708386 (2):
TMEM233, SOS1

Weak evidence from PAR-CLIP, PMID 26701625 (3):
- CDKN1A (cyclin dependent kinase inhibitor 1A)
- PRR14L (proline rich 14 like)
- PTMA (prothymosin alpha)

Weak evidence from PAR-CLIP, PMID 27292025 (26):
CRCP, UGGT2, ZFP14, TMEM154, TXK, METTL2B, MSRB2, AGO4, GJC1, RFC2, ZBTB3, GMEB1, ARFGEF3, SDHAF1, GTF3C6, GPBP1, MRNIP, ZNF623, NCOA7, GMNN, ETFDH, CFAP68, PEX26, THAP6, TOR1AIP1,
TIRAP
